Reaction: O-phospho-L-serine (MNXM1094062) + thiosulfate (MNXM1094289) = S-Sulfo-L-cysteine (MNXM732925) + phosphate (MNXM9)
Not balanced or not checked.
Compounds:
- O-phospho-L-serine (MNXM1094062; chebi:57524), C3H6NO6P, charge -2, SMILES [NH3+][C@@H](COP(=O)([O-])[O-])C(=O)[O-]
- thiosulfate (MNXM1094289; chebi:33542), HO3S2, charge -1, SMILES [H]SS(=O)(=O)[O-]
- S-Sulfo-L-cysteine (MNXM732925; biggM:scys__L)
- phosphate (MNXM9; chebi:43474), HO4P, charge -2, SMILES [H]OP(=O)([O-])[O-]

The same reaction in each source database:
- BiGG: Phosphate + S-Sulfo-L-cysteine = H+ + O-Phospho-L-serine + Thiosulfate

Names: O-Phospho-L-Serine-dependent S-Suflocysteine Synthase

Source identifiers: BiGG CYSK2_I
MetaNetX MNXR155440
